Organism: Homo sapiens
EC: 5.3.2.2, 3.7.1.5, 4.1.1.112
General function: Involved in catalytic activity
Specific function: Probable mitochondrial acylpyruvase which is able to hydrolyze acetylpyruvate and fumarylpyruvate in vitro.
Domains: FAA_hydrolase (PF01557)

Reactions
A 3-acylpyruvate + Water = a carboxylate + Pyruvic acid (experimental data)
reaction R01085 (experimental data)

Associated metabolites
Calcium; Magnesium; Water; Pyruvic acid; 3-Fumarylpyruvate; Fumaric acid

Pathways
Tyrosine metabolism (map00350)

Gene Ontology
Cellular component: mitochondrion; cytosol
Function: catalytic activity
Molecular function: metal ion binding; acetylpyruvate hydrolase activity; acylpyruvate hydrolase activity; fumarylpyruvate hydrolase activity
Process: metabolic process

References
PMID 14702039, PMID 15489334, PMID 11230166, PMID 15616553, PMID 11157797, PMID 15551868

Protein: Acylpyruvase FAHD1, mitochondrial (gene FAHD1, UniProt Q6P587, HMDBP07677, locus 16p13.3); also called YisK-like protein, Fumarylacetoacetate hydrolase domain-containing protein 1